Pathway: protein lipoylation via endogenous pathway
Organism: Mycobacterium tuberculosis (strain ATCC 25177 / H37Ra)

Class: Protein modification

Sub-pathway: protein N(6)-(lipoyl)lysine from octanoyl-[acyl-carrier-protein]
Step 1 of 2: Octanoyltransferase, gene lipB (MRA_2233), UniProt A5U4P5, EC 2.3.1.181
  octanoyl-[ACP] + L-lysyl-[protein] = N(6)-octanoyl-L-lysyl-[protein] + holo-[ACP] + H(+) [RHEA:17665]
  Location: Cytoplasm
  Evidence for the pathway: by sequence model
Step 2 of 2: Lipoyl synthase, gene lipA (MRA_2234), UniProt A5U4P6, EC 2.8.1.8
  [[Fe-S] cluster scaffold protein carrying a second [4Fe-4S](2+) cluster] + N(6)-octanoyl-L-lysyl-[protein] + 2 oxidized [2Fe-2S]-[ferredoxin] + 2 S-adenosyl-L-methionine + 4 H(+) = [[Fe-S] cluster scaffold protein] + N(6)-[(R)-dihydrolipoyl]-L-lysyl-[protein] + 4 Fe(3+) + 2 hydrogen sulfide + 2 5'-deoxyadenosine + 2 L-methionine + 2 reduced [2Fe-2S]-[ferredoxin] [RHEA:16585]
  Cofactors: [4Fe-4S] cluster
  Location: Cytoplasm
  Function: Catalyzes the radical-mediated insertion of two sulfur atoms into the C-6 and C-8 positions of the octanoyl moiety bound to the lipoyl domains of lipoate-dependent enzymes, thereby converting the octanoylated domains into lipoylated derivatives.
  Evidence for the pathway: by sequence model
